# type III secretion protein M
KEGG ortholog K04055
Symbol: yscM, sctM
